MAIP1: pathway-derived functional interactions
Reactome functional interaction network. Organism: Homo sapiens.

MAIP1 acts on [catalysis, same complex, shared input] SMDT1.
MAIP1 is acted on by [catalysis] PMPCA, PMPCB.
MAIP1 is functionally linked, without direction, to [same complex] AFG3L2, PHB1, PHB2, SPG7.